MNXR199650: reaction in the MetaNetX namespace

Reaction: a soluble holo-[acyl-carrier protein] (MNXM1089870) + H(+) (MNXM1) + (R)-methylmalonyl-CoA (MNXM738783) = CO2 (MNXM13) + a propanoyl-[acp] (MNXM166823) + CoA (MNXM727276)
Mass and charge balanced.
Compounds:
- a soluble holo-[acyl-carrier protein] (MNXM1089870; metacycM:holo-ACP), C14H25N3O8PS*2, charge -1, SMILES [*]N[C@@H](COP(=O)([O-])OCC(C)(C)[C@@H](O)C(=O)NCCC(=O)NCCS)C([*])=O
- H(+) (MNXM1; mnx:PROTON), H, charge 1, SMILES [H+]
- (R)-methylmalonyl-CoA (MNXM738783; chebi:57326), C25H35N7O19P3S, charge -5, SMILES C[C@H](C(=O)[O-])C(=O)SCCNC(=O)CCNC(=O)[C@H](O)C(C)(C)COP(=O)([O-])OP(=O)([O-])OC[C@H]1O[C@@H](N2C=NC3=C2N=CN=C3N)[C@H](O)[C@@H]1OP(=O)([O-])[O-]
- CO2 (MNXM13; chebi:16526), CO2, charge 0, SMILES O=C=O
- a propanoyl-[acp] (MNXM166823; metacycM:Propanoyl-ACP), C17H29N3O9PS*2, charge -1, SMILES [*]N[C@@H](COP(=O)([O-])OCC(C)(C)[C@@H](O)C(=O)NCCC(=O)NCCSC(=O)CC)C([*])=O
- CoA (MNXM727276; chebi:57287), C21H32N7O16P3S, charge -4, SMILES CC(C)(COP(=O)([O-])OP(=O)([O-])OC[C@H]1O[C@@H](N2C=NC3=C2N=CN=C3N)[C@H](O)[C@@H]1OP(=O)([O-])[O-])[C@@H](O)C(=O)NCCC(=O)NCCS

The same reaction in each source database:
- MetaCyc RXN-22924: (R)-methylmalonyl-CoA + a soluble holo-[acyl-carrier protein] + H+ => a propanoyl-[acp] + CO2 + coenzyme A
